a (6E,11E,13S,15R,16R)-3-acetyl-5,13,15,16-tetrahydroxy-11-(2-methoxy-2-oxoethylidene)-8,8-dimethyl-9-oxoheptadec-2,6-dienoyl-[BryB polyketide synthase] (cpd48456) in ModelSEED biochemistry

formula C38H59N3O18PR2S, charge -1; SMILES *[NH2+][C@@H](COP(=O)([O-])OCC(C)(C)[C@@H](O)C(=O)NCCC(=O)NCCSC(=O)/C=C(\CC(=O)[O-])C[C@H](O)/C=C/C(C)(C)C(=O)C/C(=C/C(=O)OC)C[C@H](O)C[C@@H](O)[C@@H](C)O)C(*)=O

MetaCyc 3-Ac-Heptadec-2-dienoyl-BryB-PKS

Formed in:
- a (6E,11E,13S,15R,16R)-3-acetyl-3,5,13,15,16-pentahydroxy-11-(2-methoxy-2-oxoethylidene)-8,8-dimethyl-9-oxoheptadec-6-enoyl-[BryB polyketide synthase] <=> H2O + a (6E,11E,13S,15R,16R)-3-acetyl-5,13,15,16-tetrahydroxy-11-(2-methoxy-2-oxoethylidene)-8,8-dimethyl-9-oxoheptadec-2,6-dienoyl-[BryB polyketide synthase] (rxn57542)
Consumed in:
- S-Adenosyl-L-methionine + a (6E,11E,13S,15R,16R)-3-acetyl-5,13,15,16-tetrahydroxy-11-(2-methoxy-2-oxoethylidene)-8,8-dimethyl-9-oxoheptadec-2,6-dienoyl-[BryB polyketide synthase] <=> S-Adenosyl-homocysteine + a (6E,11E,13S,15R,16R)-3-methylacetyl-5,13,15,16-tetrahydroxy-11-(2-methoxy-2-oxoethylidene)-8,8-dimethyl-9-oxoheptadec-2,6-dienoyl-[BryB polyketide synthase] (rxn57823)